mir192.2 (ZFIN:ZDB-MIRNAG-041217-10)
GO-CAM causal activity model. Organism: Danio rerio.

Annotated activities:
- ZDB-MIRNAG-041217-10 acts causally upstream of or within miRNA-mediated post-transcriptional gene silencing [author statement without traceable support: PMID 12624257]
- ZDB-MIRNAG-041217-10 has no recorded molecular function [no data found: GO_REF:0000015]
Other statements:
- ZDB-MIRNAG-041217-10 has no recorded location [no data found: GO_REF:0000015]